DAK: innate immunity interactions
Curated in InnateDB. Organism: Homo sapiens.

DAK interacts with IFIH1 (physical association). anti bait coimmunoprecipitation, kidney cell line, PMID 17600090; anti tag coimmunoprecipitation, PMID 17600090